Immunotherapy for SMARCB1-Deficient Sarcomas: Current Evidence and Future Developments
Immunotherapy for SMARCB1-Deficient Sarcomas: Current Evidence and Future Developments. Carine Ngo, et al. Biomedicines. 2022 Mar;10(3):650. PMC8945563, F2

Interplay between SMARCB1 deficiency and immune modulation in SMARCB1-deficient MRT and RMC. Bottom right part of the tumor cell: in MRT, ERVs de-repression contributes to the accumulation of the cytosolic double-stranded RNA (dsRNA) which are recognized by the Toll-like receptor (TLR) 3 and MDA5 sensors. MDA5 binds to MAVS resulting in a signaling cascade which promotes the phosphorylation and nuclear translocation of IRF3, and subsequent induction of type I/III interferon-stimulated genes (ISG). This overall results in cytokine production which favors the recruitment of TILs. Aberrantly expressed ERV may also contribute to the development of an adaptive immune response through the production of tumor associated neoantigens (TAA). Upper left part of the tumor cell: in RMC and within a context of MYC-induced replication stress, dsDNA is released in the cytoplasm, which activates the cGAS/STING DNA-sensing pathway. The DNA sensor cGAS binds to dsDNA, which triggers the formation of cyclic G-AMP (cGAMP), and subsequently activates STING. cGAMP-bound STING recruits TBK1 and phosphotylates IRF3, which translocates to the nucleus where it triggers the expression of ISG.

Possible Homo sapiens genes, matched automatically to the figure's text: CGAS, MAVS, TBK1
